Organism: Aliivibrio salmonicida (strain LFI1238) (Vibrio salmonicida (strain LFI1238))

Sub-pathway: D-ribose 5-phosphate from D-ribulose 5-phosphate (non-oxidative stage)
Step 1 of 1: Ribose-5-phosphate isomerase A, gene rpiA (VSAL_I2542), UniProt B6EKP6, EC 5.3.1.6
  aldehydo-D-ribose 5-phosphate = D-ribulose 5-phosphate [RHEA:14657]
  Function: Catalyzes the reversible conversion of ribose-5-phosphate to ribulose 5-phosphate.
  Evidence for the pathway: by sequence model

Sub-pathway: D-glyceraldehyde 3-phosphate and beta-D-fructose 6-phosphate from D-ribose 5-phosphate and D-xylulose 5-phosphate (non-oxidative stage)
Step 2 of 3: Transaldolase, gene tal (VSAL_II0521), UniProt B6ERE2, EC 2.2.1.2
  D-sedoheptulose 7-phosphate + D-glyceraldehyde 3-phosphate = D-erythrose 4-phosphate + beta-D-fructose 6-phosphate [RHEA:17053]
  Location: Cytoplasm
  Function: Transaldolase involved in the non-oxidative phase in the pentose phosphate pathway. Catalyzes the reversible conversion of sedoheptulose-7-phosphate and D-glyceraldehyde 3-phosphate into erythrose-4-phosphate and beta-D-fructose 6-phosphate. Transaldolase is important for the balance of metabolites in the pentose-phosphate pathway.
  Evidence for the pathway: by sequence model

Pathway: pentose phosphate pathway (carbohydrate degradation) in Aliivibrio salmonicida (strain LFI1238) (Vibrio salmonicida (strain LFI1238)).
